Reaction: Glycerate 3-phosphate + H2O <-> Phosphate + Glycerate (SABIO-RK)
Pathways: Glycine, Serine and Threonine metabolism; Metabolic pathways
KEGG Reaction: R01511
MetaNetX Reaction: MNXR107034
Rhea Reaction: 12415
MetaCyc Reaction: 3-PHOSPHOGLYCERATE-PHOSPHATASE-RXN

Homo sapiens: N-acylneuraminate-9-phosphatase (EC 3.1.3.29), NANP (Q8TBE9). Source: Identification of the sequence encoding N-acetylneuraminate-9-phosphate phosphatase (PMID 16237198).
  H2O + Glycerate 3-phosphate => Phosphate + Glycerate
  values for wildtype polyHis tagged, pH 7.4, 37.0 °C: kcat/Km(Glycerate 3-phosphate) 70 M^-1 s^-1